Pathway figure: Mechanistic Study of Isotactic Poly(propylene oxide) Synthesis using a Tethered Bimetallic Chromium Salen Catalyst
Paper: Mechanistic Study of Isotactic Poly(propylene oxide) Synthesis using a Tethered Bimetallic Chromium Salen Catalyst. Bryce M. Lipinski, et al. ACS Catal. ;10(15):8960-8967. PMC8345319, SF3

Caption: Proposed Pathway for [1·OH]− Formation from Adventitious Water
